Relations of Homo sapiens NFATC2 in Comparative Toxicogenomics Database, through Pathway Commons
This database curates links between chemicals and genes. Its gene-to-gene pairs are inferred by rule, often only because both genes are linked to the same chemical, so the cited papers may not show a direct effect.

NFATC2 controls expression of CDK4 [PMID 12453415]; IL4 [PMID 7749982, 8284217, 8674125, 10894164, 10970869, 11956291 and 5 more]; PTGS2 [PMID 10816557, 11356833, 12493747]; TNFSF10 [PMID 21603612].
NFATC2 has its expression controlled by EGF [PMID 24758408]; MIR101-1 [PMID 28726637].
NFATC2 has its state changed by AQP7 [PMID 11972053, 32406909]; AQP9 [PMID 11972053, 19341753, 32406909]; AS3MT [PMID 28537708, 32406909]; CTSL [PMID 23968587, 32406909]; GSTO1 [PMID 16930657, 32406909]; PNP [PMID 12928150, 19248796, 32406909]; SLCO1B1 [PMID 16479312, 32406909].
NFATC2 is affected by 17beta-estradiol [PMID 24758408]; 2,2',5,5'-tetrachlorobiphenyl [PMID 36804509]; Aflatoxin B2 alpha [PMID 30157460]; Arsenic [PMID 25304211, 36861143]; CGP 52608 [PMID 28238834]; Calcimycin [PMID 12789233, 23941771]; FR900359 [PMID 37730182]; N(alpha)-methyl-L-tryptophan [PMID 31054353]; Nicotine [PMID 15231866]; Nor-9-carboxy-delta9-THC [PMID 30521419]; acetic acid [PMID 17615583]; aflatoxin B1 [PMID 30157460]; all-trans-retinoic acid [PMID 33167477]; arsenite(3-) [PMID 23974009, 32406909]; benzo[a]pyrene [PMID 27901495, 30157460]; benzo[e]pyrene [PMID 30157460]; bis(2-ethylhexyl) phthalate [PMID 31163220]; bisphenol A [PMID 31601247, 31714645]; bleomycin A2; caffeine [PMID 35688186]; calcitriol [PMID 16002434]; cisplatin [PMID 27392435, 27594783]; crocidolite asbestos [PMID 24160326]; cyclosporin A [PMID 12789233]; dicrotophos [PMID 28302478].
NFATC2 is affected by dieldrin [PMID 31068361]; dioxygen [PMID 26516004]; entinostat [PMID 27188386]; fisetin [PMID 12789233]; fulvestrant [PMID 31601247]; gold molecular entity [PMID 34973136]; harmine [PMID 25751815]; hydralazine [PMID 17183730]; hydroquinone [PMID 31256213]; hydroxychloroquine [PMID 28793932]; ionomycin [PMID 17615583]; methanol [PMID 20616203]; methapyrilene [PMID 30157460]; methylisothiazolinone [PMID 31629900]; phorbol 13-acetate 12-myristate [PMID 17615583, 23941771]; quercetin [PMID 35688186]; silicon dioxide [PMID 23806026]; sodium acetate trihydrate [PMID 17615583]; sodium arsenite [PMID 28589171]; urethane [PMID 28818685]; valproic acid [PMID 17183730, 23179753, 29154799, 29501571].
NFATC2 is in a complex with G3BP1; KPNB1; PTGS2; RORA.